ap1m3 (ZFIN:ZDB-GENE-040801-159)
Organism: Danio rerio
Type: Gene Ontology causal activity model

Annotated activities:
- ap1m3 acts causally upstream of or within brain development [mutant phenotype: PMID 24123392]